Glycerophospholipid Metabolism in Escherichia coli 55989 (part 1 of 2)
Subsystem of iEC55989_1330, a genome-scale metabolic model of Escherichia coli 55989. It holds 246 reactions and 24 genes.

- Dodecanoyl-ACP (n-C12:0ACP) + H+ + Phosphate => Acyl carrier protein + Dodecanoly-phosphate (n-C12:0) in the cytosol. Acyl-(acyl carrier protein):phosphate acyltransferase (C12:0), encoded by acpP [EC55989_1206] and plsX [EC55989_1202]. MetaNetX MNXR95395.
- Dodecanoly-phosphate (n-C12:0) + Glycerol 3-phosphate => 1-dodecanoyl-sn-glycerol 3-phosphate + H+ + Phosphate in the cytosol. Acyl-phosphate:glycerol-3-phosphate acyltransferase (C12:0), encoded by plsY [EC55989_3474]. MetaNetX MNXR95869.
- 1-dodecanoyl-sn-glycerol 3-phosphate + Dodecanoyl-ACP (n-C12:0ACP) => Acyl carrier protein + 1,2-didodecanoyl-sn-glycerol 3-phosphate in the cytosol. 1-tetradecanoyl-sn-glycerol 3-phosphate O-acyltransferase (n-C12:0) (EC 2.3.1.51), encoded by plsC [EC55989_3434]. MetaNetX MNXR95558.
- CTP + H+ + 1,2-didodecanoyl-sn-glycerol 3-phosphate => CDP-1,2-didodecanoylglycerol + Diphosphate in the cytosol. CDP-diacylglycerol synthetase (n-C12:0) (EC 2.7.7.41), encoded by cdsA [EC55989_0169]. MetaNetX MNXR97154.
- CDP-1,2-didodecanoylglycerol + H2O => CMP + 2 H+ + 1,2-didodecanoyl-sn-glycerol 3-phosphate in the cytosol. CDP-Diacylglycerol pyrophostatase (n-C12:0) (EC 3.6.1.26), encoded by cdh [EC55989_4396]. MetaNetX MNXR96500.
- H2O + 1,2-didodecanoyl-sn-glycerol 3-phosphate => 1,2-Diacyl-sn-glycerol (didodecanoyl, n-C12:0) + Phosphate in the cytosol. Phosphatidate phosphatase (n-C12:0), encoded by pgpB [EC55989_1439]. MetaNetX MNXR102347.
- 1,2-Diacyl-sn-glycerol (didodecanoyl, n-C12:0) + ATP => ADP + H+ + 1,2-didodecanoyl-sn-glycerol 3-phosphate in the cytosol. Diacylglycerol kinase (n-C12:0), encoded by dgkA [EC55989_4534]. MetaNetX MNXR97091.
- CDP-1,2-didodecanoylglycerol + Glycerol 3-phosphate => CMP + H+ + Phosphatidylglycerophosphate (didodecanoyl, n-C12:0) in the cytosol. Phosphatidylglycerol synthase (n-C12:0) (EC 2.7.8.5), encoded by pgsA [EC55989_2132]. MetaNetX MNXR102589.
- H2O + Phosphatidylglycerophosphate (didodecanoyl, n-C12:0) => Phosphatidylglycerol (didodecanoyl, n-C12:0) + Phosphate in the cytosol. Phosphatidylglycerol phosphate phosphatase (n-C14:0) (EC 3.1.3.27), encoded by pgpB [EC55989_1439] or pgpA [EC55989_0428]. MetaNetX MNXR102560.
- 2-Acyl-sn-glycero-3-phosphoethanolamine (n-C12:0) + Phosphatidylglycerol (didodecanoyl, n-C12:0) => Acyl phosphatidylglycerol (n-C12:0) + Sn-Glycero-3-phosphoethanolamine in the cytosol. Lysophospholipase L2 (acyltransferase, 2-acyl-glycerophosphoethanolamine, n-C12:0), encoded by pldB [EC55989_4302]. MetaNetX MNXR101169.
- Sn-Glycero-3-phosphoethanolamine + H2O => Ethanolamine + Glycerol 3-phosphate + H+ in the cytosol. Glycerophosphodiester phosphodiesterase (Glycerophosphoethanolamine) (EC 3.1.4.46, 3.1.4.2), encoded by ugpQ [EC55989_3857]. Rhea 29320, 29322; KEGG R01470; MetaNetX MNXR100411.
- Glycerol 3-phosphate + Tetradecanoyl-phosphate (n-C14:0) => 1-tetradecanoyl-sn-glycerol 3-phosphate + H+ + Phosphate in the cytosol. Acyl-phosphate:glycerol-3-phosphate acyltransferase (C14:0), encoded by plsY [EC55989_3474]. MetaNetX MNXR95870.
- 1-tetradecanoyl-sn-glycerol 3-phosphate + Myristoyl-ACP (n-C14:0ACP) => Acyl carrier protein + 1,2-ditetradecanoyl-sn-glycerol 3-phosphate in the cytosol. 1-tetradecanoyl-sn-glycerol 3-phosphate O-acyltransferase (n-C14:0) (EC 2.3.1.51), encoded by plsC [EC55989_3434]. MetaNetX MNXR95559.
- CTP + H+ + 1,2-ditetradecanoyl-sn-glycerol 3-phosphate => CDP-1,2-ditetradecanoylglycerol + Diphosphate in the cytosol. CDP-diacylglycerol synthetase (n-C14:0) (EC 2.7.7.41), encoded by cdsA [EC55989_0169]. MetaNetX MNXR97155.
- CDP-1,2-ditetradecanoylglycerol + H2O => CMP + 2 H+ + 1,2-ditetradecanoyl-sn-glycerol 3-phosphate in the cytosol. CDP-Diacylglycerol pyrophostatase (n-C14:0) (EC 3.6.1.26), encoded by cdh [EC55989_4396]. MetaNetX MNXR96501.
- H2O + 1,2-ditetradecanoyl-sn-glycerol 3-phosphate => 1,2-Diacyl-sn-glycerol (ditetradecanoyl, n-C14:0) + Phosphate in the cytosol. Phosphatidate phosphatase (n-C14:0), encoded by pgpB [EC55989_1439]. MetaNetX MNXR102348.
- 1,2-Diacyl-sn-glycerol (ditetradecanoyl, n-C14:0) + ATP => ADP + H+ + 1,2-ditetradecanoyl-sn-glycerol 3-phosphate in the cytosol. Diacylglycerol kinase (n-C14:0), encoded by dgkA [EC55989_4534]. MetaNetX MNXR97092.
- CDP-1,2-ditetradecanoylglycerol + Glycerol 3-phosphate => CMP + H+ + Phosphatidylglycerophosphate (ditetradecanoyl, n-C14:0) in the cytosol. Phosphatidylglycerol synthase (n-C14:0), encoded by pgsA [EC55989_2132]. MetaNetX MNXR102590.
- H2O + Phosphatidylglycerophosphate (ditetradecanoyl, n-C14:0) => Phosphatidylglycerol (ditetradecanoyl, n-C14:0) + Phosphate in the cytosol. Phosphatidylglycerol phosphate phosphatase (n-C14:0), encoded by pgpB [EC55989_1439] or pgpA [EC55989_0428]. MetaNetX MNXR102561.
- 2-Acyl-sn-glycero-3-phosphoethanolamine (n-C14:0) + Phosphatidylglycerol (ditetradecanoyl, n-C14:0) => Acyl phosphatidylglycerol (n-C14:0) + Sn-Glycero-3-phosphoethanolamine in the cytosol. Lysophospholipase L2 (acyltransferase, 2-acyl-glycerophosphoethanolamine, n-C14:0), encoded by pldB [EC55989_4302]. MetaNetX MNXR101170.
- 2-Acyl-sn-glycero-3-phosphoglycerol (n-C14:0) + Phosphatidylglycerol (ditetradecanoyl, n-C14:0) => Acyl phosphatidylglycerol (n-C14:0) + Glycerophosphoglycerol in the cytosol. Lysophospholipase L2 (acyltransferase, 2-acyl-glycerophosphoglycerol, n-C14:0), encoded by pldB [EC55989_4302]. MetaNetX MNXR101177.
- Glycerophosphoglycerol + H2O => Glycerol 3-phosphate + Glycerol + H+ in the cytosol. Glycerophosphodiester phosphodiesterase (Glycerophosphoglycerol) (EC 3.1.4.46), encoded by ugpQ [EC55989_3857]. MetaNetX MNXR100413.
- Glycerol 3-phosphate + Tetradecanoyl-phosphate (n-C14:1) => 1-tetradec-7-enoyl-sn-glycerol 3-phosphate + H+ + Phosphate in the cytosol. Acyl-phosphate:glycerol-3-phosphate acyltransferase (C14:1), encoded by plsY [EC55989_3474]. MetaNetX MNXR95871.
- 1-tetradec-7-enoyl-sn-glycerol 3-phosphate + Cis-tetradec-7-enoyl-[acyl-carrier protein] (n-C14:1) => Acyl carrier protein + 1,2-ditetradec-7-enoyl-sn-glycerol 3-phosphate in the cytosol. 1-tetradec-7-enoyl-sn-glycerol 3-phosphate O-acyltransferase (n-C14:1) (EC 2.3.1.51), encoded by plsC [EC55989_3434]. MetaNetX MNXR95560.
- CTP + H+ + 1,2-ditetradec-7-enoyl-sn-glycerol 3-phosphate => CDP-1,2-ditetradec-7-enoylglycerol + Diphosphate in the cytosol. CDP-diacylglycerol synthetase (n-C14:1) (EC 2.7.7.41), encoded by cdsA [EC55989_0169]. MetaNetX MNXR97156.
- CDP-1,2-ditetradec-7-enoylglycerol + H2O => CMP + 2 H+ + 1,2-ditetradec-7-enoyl-sn-glycerol 3-phosphate in the cytosol. CDP-Diacylglycerol pyrophostatase (n-C14:1) (EC 3.6.1.26), encoded by cdh [EC55989_4396]. MetaNetX MNXR96502.
- H2O + 1,2-ditetradec-7-enoyl-sn-glycerol 3-phosphate => 1,2-Diacyl-sn-glycerol (ditetradec-7-enoyl, n-C14:1) + Phosphate in the cytosol. Phosphatidate phosphatase (n-C14:1), encoded by pgpB [EC55989_1439]. MetaNetX MNXR102349.
- 1,2-Diacyl-sn-glycerol (ditetradec-7-enoyl, n-C14:1) + ATP => ADP + H+ + 1,2-ditetradec-7-enoyl-sn-glycerol 3-phosphate in the cytosol. Diacylglycerol kinase (n-C14:1), encoded by dgkA [EC55989_4534]. MetaNetX MNXR97093.
- CDP-1,2-ditetradec-7-enoylglycerol + Glycerol 3-phosphate => CMP + H+ + Phosphatidylglycerophosphate (ditetradec-7-enoyl, n-C14:1) in the cytosol. Phosphatidylglycerol synthase (n-C14:1), encoded by pgsA [EC55989_2132]. MetaNetX MNXR102591.
- H2O + Phosphatidylglycerophosphate (ditetradec-7-enoyl, n-C14:1) => Phosphatidylglycerol (ditetradec-7-enoyl, n-C14:1) + Phosphate in the cytosol. Phosphatidylglycerol phosphate phosphatase (n-C14:1), encoded by pgpB [EC55989_1439] or pgpA [EC55989_0428]. MetaNetX MNXR102562.
- 2-Acyl-sn-glycero-3-phosphoethanolamine (n-C14:1) + Phosphatidylglycerol (ditetradec-7-enoyl, n-C14:1) => Acyl phosphatidylglycerol (n-C14:1) + Sn-Glycero-3-phosphoethanolamine in the cytosol. Lysophospholipase L2 (acyltransferase, 2-acyl-glycerophosphoethanolamine, n-C14:1), encoded by pldB [EC55989_4302]. MetaNetX MNXR101171.
- 2-Acyl-sn-glycero-3-phosphoglycerol (n-C14:1) + Phosphatidylglycerol (ditetradec-7-enoyl, n-C14:1) => Acyl phosphatidylglycerol (n-C14:1) + Glycerophosphoglycerol in the cytosol. Lysophospholipase L2 (acyltransferase, 2-acyl-glycerophosphoglycerol, n-C14:1), encoded by pldB [EC55989_4302]. MetaNetX MNXR101178.
- CDP-1,2-ditetradec-7-enoylglycerol + L-Serine => CMP + H+ + Phosphatidylserine (ditetradec-7-enoyl, n-C14:1) in the cytosol. Phosphatidylserine syntase (n-C14:1), encoded by pssA [EC55989_2875]. MetaNetX MNXR103268.
- H+ + Phosphatidylserine (ditetradec-7-enoyl, n-C14:1) => CO2 + Phosphatidylethanolamine (ditetradec-7-enoyl, n-C14:1) in the cytosol. Phosphatidylserine decarboxylase (n-C14:1), encoded by psd [EC55989_4717]. MetaNetX MNXR103231.
- Glycerol 3-phosphate + Hexadecanoyl-phosphate (n-C16:0) => 1-hexadecanoyl-sn-glycerol 3-phosphate + H+ + Phosphate in the cytosol. Acyl-phosphate:glycerol-3-phosphate acyltransferase (C16:0), encoded by plsY [EC55989_3474]. MetaNetX MNXR95872.
- 1-hexadecanoyl-sn-glycerol 3-phosphate + Palmitoyl-ACP (n-C16:0ACP) => Acyl carrier protein + 1,2-dihexadecanoyl-sn-glycerol 3-phosphate in the cytosol. 1-hexadecanoyl-sn-glycerol 3-phosphate O-acyltransferase (n-C16:0) (EC 2.3.1.51), encoded by plsC [EC55989_3434]. MetaNetX MNXR95561.
- CTP + H+ + 1,2-dihexadecanoyl-sn-glycerol 3-phosphate => CDP-1,2-dihexadecanoylglycerol + Diphosphate in the cytosol. CDP-diacylglycerol synthetase (n-C16:0) (EC 2.7.7.41), encoded by cdsA [EC55989_0169]. MetaNetX MNXR97157.
- CDP-1,2-dihexadecanoylglycerol + H2O => CMP + 2 H+ + 1,2-dihexadecanoyl-sn-glycerol 3-phosphate in the cytosol. CDP-Diacylglycerol pyrophostatase (n-C16:0) (EC 3.6.1.26), encoded by cdh [EC55989_4396]. MetaNetX MNXR96503.
- H2O + 1,2-dihexadecanoyl-sn-glycerol 3-phosphate => 1,2-Diacyl-sn-glycerol (dihexadecanoyl, n-C16:0) + Phosphate in the cytosol. Phosphatidate phosphatase (n-C16:0) (EC 3.1.3.4), encoded by pgpB [EC55989_1439]. MetaNetX MNXR102350.
- 1,2-Diacyl-sn-glycerol (dihexadecanoyl, n-C16:0) + ATP => ADP + H+ + 1,2-dihexadecanoyl-sn-glycerol 3-phosphate in the cytosol. Diacylglycerol kinase (n-C16:0) (EC 2.7.1.107), encoded by dgkA [EC55989_4534]. MetaNetX MNXR97094.
- CDP-1,2-dihexadecanoylglycerol + Glycerol 3-phosphate => CMP + H+ + Phosphatidylglycerophosphate (dihexadecanoyl, n-C16:0) in the cytosol. Phosphatidylglycerol synthase (n-C16:0) (EC 2.7.8.5), encoded by pgsA [EC55989_2132]. MetaNetX MNXR102592.
- H2O + Phosphatidylglycerophosphate (dihexadecanoyl, n-C16:0) => Phosphatidylglycerol (dihexadecanoyl, n-C16:0) + Phosphate in the cytosol. Phosphatidylglycerol phosphate phosphatase (n-C16:0) (EC 3.1.3.27), encoded by pgpA [EC55989_0428] or pgpB [EC55989_1439]. MetaNetX MNXR102563.
- 2-Acyl-sn-glycero-3-phosphoethanolamine (n-C16:0) + Phosphatidylglycerol (dihexadecanoyl, n-C16:0) => Acyl phosphatidylglycerol (n-C16:0) + Sn-Glycero-3-phosphoethanolamine in the cytosol. Lysophospholipase L2 (acyltransferase, 2-acyl-glycerophosphoethanolamine, n-C16:0), encoded by pldB [EC55989_4302]. MetaNetX MNXR101172.
- 2-Acyl-sn-glycero-3-phosphoglycerol (n-C16:0) + Phosphatidylglycerol (dihexadecanoyl, n-C16:0) => Acyl phosphatidylglycerol (n-C16:0) + Glycerophosphoglycerol in the cytosol. Lysophospholipase L2 (acyltransferase, 2-acyl-glycerophosphoglycerol, n-C16:0), encoded by pldB [EC55989_4302]. MetaNetX MNXR101179.
- CDP-1,2-dihexadecanoylglycerol + L-Serine => CMP + H+ + Phosphatidylserine (dihexadecanoyl, n-C16:0) in the cytosol. Phosphatidylserine syntase (n-C16:0) (EC 2.7.8.8), encoded by pssA [EC55989_2875]. MetaNetX MNXR103269.
- H+ + Phosphatidylserine (dihexadecanoyl, n-C16:0) => CO2 + Phosphatidylethanolamine (dihexadecanoyl, n-C16:0) in the cytosol. Phosphatidylserine decarboxylase (n-C16:0) (EC 4.1.1.65), encoded by psd [EC55989_4717]. MetaNetX MNXR103232.
- Glycerol 3-phosphate + Hexadecanoyl-phosphate (n-C16:1) => 1-hexadec-9-enoyl-sn-glycerol 3-phosphate + H+ + Phosphate in the cytosol. Acyl-phosphate:glycerol-3-phosphate acyltransferase (C16:1), encoded by plsY [EC55989_3474]. MetaNetX MNXR95873.
- 1-hexadec-9-enoyl-sn-glycerol 3-phosphate + Cis-hexadec-9-enoyl-[acyl-carrier protein] (n-C16:1) => Acyl carrier protein + 1,2-dihexadec-9-enoyl-sn-glycerol 3-phosphate in the cytosol. 1-hexadec-7-enoyl-sn-glycerol 3-phosphate O-acyltransferase (n-C16:1) (EC 2.3.1.51), encoded by plsC [EC55989_3434]. MetaNetX MNXR95564.
- CTP + H+ + 1,2-dihexadec-9-enoyl-sn-glycerol 3-phosphate => CDP-1,2-dihexadec-9-enoylglycerol + Diphosphate in the cytosol. CDP-diacylglycerol synthetase (n-C16:1) (EC 2.7.7.41), encoded by cdsA [EC55989_0169]. MetaNetX MNXR97159.
- CDP-1,2-dihexadec-9-enoylglycerol + H2O => CMP + 2 H+ + 1,2-dihexadec-9-enoyl-sn-glycerol 3-phosphate in the cytosol. CDP-Diacylglycerol pyrophostatase (n-C16:1) (EC 3.6.1.26), encoded by cdh [EC55989_4396]. MetaNetX MNXR96505.
- H2O + 1,2-dihexadec-9-enoyl-sn-glycerol 3-phosphate => 1,2-Diacyl-sn-glycerol (dihexadec-9-enoyl, n-C16:1) + Phosphate in the cytosol. Phosphatidate phosphatase (n-C16:1), encoded by pgpB [EC55989_1439]. MetaNetX MNXR102353.
- 1,2-Diacyl-sn-glycerol (dihexadec-9-enoyl, n-C16:1) + ATP => ADP + H+ + 1,2-dihexadec-9-enoyl-sn-glycerol 3-phosphate in the cytosol. Diacylglycerol kinase (n-C16:1), encoded by dgkA [EC55989_4534]. MetaNetX MNXR97097.
- CDP-1,2-dihexadec-9-enoylglycerol + Glycerol 3-phosphate => CMP + H+ + Phosphatidylglycerophosphate (dihexadec-9-enoyl, n-C16:1) in the cytosol. Phosphatidylglycerol synthase (n-C16:1) (EC 2.7.8.5), encoded by pgsA [EC55989_2132]. MetaNetX MNXR102594.
- H2O + Phosphatidylglycerophosphate (dihexadec-9-enoyl, n-C16:1) => Phosphatidylglycerol (dihexadec-9-enoyl, n-C16:1) + Phosphate in the cytosol. Phosphatidylglycerol phosphate phosphatase (n-C16:1) (EC 3.1.3.27), encoded by pgpB [EC55989_1439] or pgpA [EC55989_0428]. MetaNetX MNXR102565.
- 2 S-Adenosyl-L-methionine + Phosphatidylglycerol (dihexadec-9-enoyl, n-C16:1) => 2 S-Adenosyl-L-homocysteine + Cyclopropane phosphatidylglycerol (dihexadec-9,10-cyclo-anoyl, n-C16:0 cyclo) + 2 H+ in the cytosol. Cyclopropane fatty acid synthase (Phosphatidylglycerol, n-C16:0) (EC 2.1.1.79), encoded by cfa [EC55989_1829]. MetaNetX MNXR96653.
- 2-Acyl-sn-glycero-3-phosphoethanolamine (n-C16:1) + Phosphatidylglycerol (dihexadec-9-enoyl, n-C16:1) => Acyl phosphatidylglycerol (n-C16:1) + Sn-Glycero-3-phosphoethanolamine in the cytosol. Lysophospholipase L2 (acyltransferase, 2-acyl-glycerophosphoethanolamine, n-C16:1), encoded by pldB [EC55989_4302]. MetaNetX MNXR101173.
- 2-Acyl-sn-glycero-3-phosphoglycerol (n-C16:1) + Phosphatidylglycerol (dihexadec-9-enoyl, n-C16:1) => Acyl phosphatidylglycerol (n-C16:1) + Glycerophosphoglycerol in the cytosol. Lysophospholipase L2 (acyltransferase, 2-acyl-glycerophosphoglycerol, n-C16:1), encoded by pldB [EC55989_4302]. MetaNetX MNXR101180.
- CDP-1,2-dihexadec-9-enoylglycerol + L-Serine => CMP + H+ + Phosphatidylserine (dihexadec-9-enoyl, n-C16:1) in the cytosol. Phosphatidylserine syntase (n-C16:1) (EC 2.7.8.8), encoded by pssA [EC55989_2875]. MetaNetX MNXR103270.
- H+ + Phosphatidylserine (dihexadec-9-enoyl, n-C16:1) => CO2 + Phosphatidylethanolamine (dihexadec-9enoyl, n-C16:1) in the cytosol. Phosphatidylserine decarboxylase (n-C16:1) (EC 4.1.1.65), encoded by psd [EC55989_4717]. MetaNetX MNXR103233.
- 2 S-Adenosyl-L-methionine + Phosphatidylethanolamine (dihexadec-9enoyl, n-C16:1) => 2 S-Adenosyl-L-homocysteine + Cyclopropane phosphatidylethanolamine (dihexadec-9,10-cyclo-anoyl, n-C16:0 cyclo) + 2 H+ in the cytosol. Cyclopropane fatty acid synthase (Phosphatidylethanolamine, n-C16:0) (EC 2.1.1.79), encoded by cfa [EC55989_1829]. MetaNetX MNXR96652.
- Glycerol 3-phosphate + Octadecanoyl-phosphate (n-C18:0) => 1-octadecanoyl-sn-glycerol 3-phosphate + H+ + Phosphate in the cytosol. Acyl-phosphate:glycerol-3-phosphate acyltransferase (C18:0), encoded by plsY [EC55989_3474]. MetaNetX MNXR95874.
- 1-octadecanoyl-sn-glycerol 3-phosphate + Octadecanoyl-ACP (n-C18:0ACP) => Acyl carrier protein + 1,2-dioctadecanoyl-sn-glycerol 3-phosphate in the cytosol. 1-octadecanoyl-sn-glycerol 3-phosphate O-acyltransferase (n-C18:0) (EC 2.3.1.51), encoded by plsC [EC55989_3434]. MetaNetX MNXR95565.
- CTP + H+ + 1,2-dioctadecanoyl-sn-glycerol 3-phosphate => CDP-1,2-dioctadecanoylglycerol + Diphosphate in the cytosol. CDP-diacylglycerol synthetase (n-C18:0) (EC 2.7.7.41), encoded by cdsA [EC55989_0169]. MetaNetX MNXR97160.
- CDP-1,2-dioctadecanoylglycerol + H2O => CMP + 2 H+ + 1,2-dioctadecanoyl-sn-glycerol 3-phosphate in the cytosol. CDP-Diacylglycerol pyrophostatase (n-C18:0) (EC 3.6.1.26), encoded by cdh [EC55989_4396]. MetaNetX MNXR96506.
- H2O + 1,2-dioctadecanoyl-sn-glycerol 3-phosphate => 1,2-Diacyl-sn-glycerol (dioctadecanoyl, n-C18:0) + Phosphate in the cytosol. Phosphatidate phosphatase (n-C18:0), encoded by pgpB [EC55989_1439]. MetaNetX MNXR102354.
- 1,2-Diacyl-sn-glycerol (dioctadecanoyl, n-C18:0) + ATP => ADP + H+ + 1,2-dioctadecanoyl-sn-glycerol 3-phosphate in the cytosol. Diacylglycerol kinase (n-C18:0), encoded by dgkA [EC55989_4534]. MetaNetX MNXR97098.
- CDP-1,2-dioctadecanoylglycerol + Glycerol 3-phosphate => CMP + H+ + Phosphatidylglycerophosphate (dioctadecanoyl, n-C18:0) in the cytosol. Phosphatidylglycerol synthase (n-C18:0) (EC 2.7.8.5), encoded by pgsA [EC55989_2132]. MetaNetX MNXR102595.
- H2O + Phosphatidylglycerophosphate (dioctadecanoyl, n-C18:0) => Phosphatidylglycerol (dioctadecanoyl, n-C18:0) + Phosphate in the cytosol. Phosphatidylglycerol phosphate phosphatase (n-C18:0) (EC 3.1.3.27), encoded by pgpA [EC55989_0428] or pgpB [EC55989_1439]. MetaNetX MNXR102566.
- 2-Acyl-sn-glycero-3-phosphoethanolamine (n-C18:0) + Phosphatidylglycerol (dioctadecanoyl, n-C18:0) => Acyl phosphatidylglycerol (n-C18:0) + Sn-Glycero-3-phosphoethanolamine in the cytosol. Lysophospholipase L2 (acyltransferase, 2-acyl-glycerophosphoethanolamine, n-C18:0), encoded by pldB [EC55989_4302]. MetaNetX MNXR101174.
- 2-Acyl-sn-glycero-3-phosphoglycerol (n-C18:0) + Phosphatidylglycerol (dioctadecanoyl, n-C18:0) => Acyl phosphatidylglycerol (n-C18:0) + Glycerophosphoglycerol in the cytosol. Lysophospholipase L2 (acyltransferase, 2-acyl-glycerophosphoglycerol, n-C18:0), encoded by pldB [EC55989_4302]. MetaNetX MNXR101181.
- CDP-1,2-dioctadecanoylglycerol + L-Serine => CMP + H+ + Phosphatidylserine (dioctadecanoyl, n-C18:0) in the cytosol. Phosphatidylserine syntase (n-C18:0) (EC 2.7.8.8), encoded by pssA [EC55989_2875]. MetaNetX MNXR103271.
- H+ + Phosphatidylserine (dioctadecanoyl, n-C18:0) => CO2 + Phosphatidylethanolamine (dioctadecanoyl, n-C18:0) in the cytosol. Phosphatidylserine decarboxylase (n-C18:0) (EC 4.1.1.65), encoded by psd [EC55989_4717]. MetaNetX MNXR103234.
- Glycerol 3-phosphate + Octadecanoyl-phosphate (n-C18:1) => 1-octadec-11-enoyl-sn-glycerol 3-phosphate + H+ + Phosphate in the cytosol. Acyl-phosphate:glycerol-3-phosphate acyltransferase (C18:1), encoded by plsY [EC55989_3474]. MetaNetX MNXR95875.
- 1-octadec-11-enoyl-sn-glycerol 3-phosphate + Cis-octadec-11-enoyl-[acyl-carrier protein] (n-C18:1) => Acyl carrier protein + 1,2-dioctadec-11-enoyl-sn-glycerol 3-phosphate in the cytosol. 1-octadec-7-enoyl-sn-glycerol 3-phosphate O-acyltransferase (n-C18:1) (EC 2.3.1.51), encoded by plsC [EC55989_3434]. MetaNetX MNXR95567.
- CTP + H+ + 1,2-dioctadec-11-enoyl-sn-glycerol 3-phosphate => CDP-1,2-dioctadec-11-enoylglycerol + Diphosphate in the cytosol. CDP-diacylglycerol synthetase (n-C18:1) (EC 2.7.7.41), encoded by cdsA [EC55989_0169]. MetaNetX MNXR97161.
- CDP-1,2-dioctadec-11-enoylglycerol + H2O => CMP + 2 H+ + 1,2-dioctadec-11-enoyl-sn-glycerol 3-phosphate in the cytosol. CDP-Diacylglycerol pyrophostatase (n-C18:1) (EC 3.6.1.26), encoded by cdh [EC55989_4396]. MetaNetX MNXR96507.
- H2O + 1,2-dioctadec-11-enoyl-sn-glycerol 3-phosphate => 1,2-Diacyl-sn-glycerol (dioctadec-11-enoyl, n-C18:1) + Phosphate in the cytosol. Phosphatidate phosphatase (n-C18:1), encoded by pgpB [EC55989_1439]. MetaNetX MNXR102356.
- 1,2-Diacyl-sn-glycerol (dioctadec-11-enoyl, n-C18:1) + ATP => ADP + H+ + 1,2-dioctadec-11-enoyl-sn-glycerol 3-phosphate in the cytosol. Diacylglycerol kinase (n-C18:1), encoded by dgkA [EC55989_4534]. MetaNetX MNXR97100.
- CDP-1,2-dioctadec-11-enoylglycerol + Glycerol 3-phosphate => CMP + H+ + Phosphatidylglycerophosphate (dioctadec-11-enoyl, n-C18:1) in the cytosol. Phosphatidylglycerol synthase (n-C18:1) (EC 2.7.8.5), encoded by pgsA [EC55989_2132]. MetaNetX MNXR102596.
- H2O + Phosphatidylglycerophosphate (dioctadec-11-enoyl, n-C18:1) => Phosphatidylglycerol (dioctadec-11-enoyl, n-C18:1) + Phosphate in the cytosol. Phosphatidylglycerol phosphate phosphatase (n-C18:1) (EC 3.1.3.27), encoded by pgpB [EC55989_1439] or pgpA [EC55989_0428]. MetaNetX MNXR102567.
- 2 S-Adenosyl-L-methionine + Phosphatidylglycerol (dioctadec-11-enoyl, n-C18:1) => 2 S-Adenosyl-L-homocysteine + Cyclopropane phosphatidylglycerol (dioctadec-11,12-cyclo-anoyl, n-C18:0 cyclo) + 2 H+ in the cytosol. Cyclopropane fatty acid synthase (Phosphatidylglycerol, n-C18:0) (EC 2.1.1.79), encoded by cfa [EC55989_1829]. MetaNetX MNXR96655.
- 2-Acyl-sn-glycero-3-phosphoethanolamine (n-C18:1) + Phosphatidylglycerol (dioctadec-11-enoyl, n-C18:1) => Acyl phosphatidylglycerol (n-C18:1) + Sn-Glycero-3-phosphoethanolamine in the cytosol. Lysophospholipase L2 (acyltransferase, 2-acyl-glycerophosphoethanolamine, n-C18:1), encoded by pldB [EC55989_4302]. MetaNetX MNXR101175.
- 2-Acyl-sn-glycero-3-phosphoglycerol (n-C18:1) + Phosphatidylglycerol (dioctadec-11-enoyl, n-C18:1) => Acyl phosphatidylglycerol (n-C18:1) + Glycerophosphoglycerol in the cytosol. Lysophospholipase L2 (acyltransferase, 2-acyl-glycerophosphoglycerol, n-C18:1), encoded by pldB [EC55989_4302]. MetaNetX MNXR101182.
- CDP-1,2-dioctadec-11-enoylglycerol + L-Serine => CMP + H+ + Phosphatidylserine (dioctadec-11-enoyl, n-C18:1) in the cytosol. Phosphatidylserine syntase (n-C18:1) (EC 2.7.8.8), encoded by pssA [EC55989_2875]. MetaNetX MNXR103272.
- H+ + Phosphatidylserine (dioctadec-11-enoyl, n-C18:1) => CO2 + Phosphatidylethanolamine (dioctadec-11-enoyl, n-C18:1) in the cytosol. Phosphatidylserine decarboxylase (n-C18:1) (EC 4.1.1.65), encoded by psd [EC55989_4717]. MetaNetX MNXR103235.
- 2 S-Adenosyl-L-methionine + Phosphatidylethanolamine (dioctadec-11-enoyl, n-C18:1) => 2 S-Adenosyl-L-homocysteine + Cyclopropane phosphatidylethanolamine (dioctadec-11,12-cyclo-anoyl, n-C18:0 cyclo) + 2 H+ in the cytosol. Cyclopropane fatty acid synthase (Phosphatidylethanolamine, n-C18:0) (EC 2.1.1.79), encoded by cfa [EC55989_1829]. MetaNetX MNXR96654.
- Dodecanoyl-ACP (n-C12:0ACP) + Glycerol 3-phosphate => 1-dodecanoyl-sn-glycerol 3-phosphate + Acyl carrier protein in the cytosol. Glycerol-3-phosphate acyltransferase (C12:0) (EC 2.3.1.15), encoded by acpP [EC55989_1206] and plsB [EC55989_4533]. MetaNetX MNXR99854.
- Glycerol 3-phosphate + Myristoyl-ACP (n-C14:0ACP) => 1-tetradecanoyl-sn-glycerol 3-phosphate + Acyl carrier protein in the cytosol. Glycerol-3-phosphate acyltransferase (C14:0) (EC 2.3.1.15), encoded by acpP [EC55989_1206] and plsB [EC55989_4533]. MetaNetX MNXR99855.
- Glycerol 3-phosphate + Cis-tetradec-7-enoyl-[acyl-carrier protein] (n-C14:1) => 1-tetradec-7-enoyl-sn-glycerol 3-phosphate + Acyl carrier protein in the cytosol. Glycerol-3-phosphate acyltransferase (C14:1) (EC 2.3.1.15), encoded by acpP [EC55989_1206] and plsB [EC55989_4533]. MetaNetX MNXR99856.
- Glycerol 3-phosphate + Palmitoyl-ACP (n-C16:0ACP) => 1-hexadecanoyl-sn-glycerol 3-phosphate + Acyl carrier protein in the cytosol. Glycerol-3-phosphate acyltransferase (C16:0) (EC 2.3.1.15), encoded by acpP [EC55989_1206] and plsB [EC55989_4533]. MetaNetX MNXR99857.
- Glycerol 3-phosphate + Cis-hexadec-9-enoyl-[acyl-carrier protein] (n-C16:1) => 1-hexadec-9-enoyl-sn-glycerol 3-phosphate + Acyl carrier protein in the cytosol. Glycerol-3-phosphate acyltransferase (C16:1) (EC 2.3.1.15), encoded by acpP [EC55989_1206] and plsB [EC55989_4533]. MetaNetX MNXR99859.
- Glycerol 3-phosphate + Octadecanoyl-ACP (n-C18:0ACP) => 1-octadecanoyl-sn-glycerol 3-phosphate + Acyl carrier protein in the cytosol. Glycerol-3-phosphate acyltransferase (C18:0) (EC 2.3.1.15), encoded by acpP [EC55989_1206] and plsB [EC55989_4533]. MetaNetX MNXR99860.
- Glycerol 3-phosphate + Cis-octadec-11-enoyl-[acyl-carrier protein] (n-C18:1) => 1-octadec-11-enoyl-sn-glycerol 3-phosphate + Acyl carrier protein in the cytosol. Glycerol-3-phosphate acyltransferase (C18:1) (EC 2.3.1.15), encoded by acpP [EC55989_1206] and plsB [EC55989_4533]. MetaNetX MNXR99862.
- CDP-1,2-ditetradecanoylglycerol + L-Serine => CMP + H+ + Phosphatidylserine (ditetradecanoyl, n-C14:0) in the cytosol. Phosphatidylserine syntase (n-C14:0), encoded by pssA [EC55989_2875]. MetaNetX MNXR103267.
- H+ + Phosphatidylserine (ditetradecanoyl, n-C14:0) => CO2 + Phosphatidylethanolamine (ditetradecanoyl, n-C14:0) in the cytosol. Phosphatidylserine decarboxylase (n-C14:0), encoded by psd [EC55989_4717]. MetaNetX MNXR103230.
- 2-Acyl-sn-glycero-3-phosphoglycerol (n-C12:0) + Phosphatidylglycerol (didodecanoyl, n-C12:0) => Acyl phosphatidylglycerol (n-C12:0) + Glycerophosphoglycerol in the cytosol. Lysophospholipase L2 (acyltransferase, 2-acyl-glycerophosphoglycerol, n-C12:0), encoded by pldB [EC55989_4302]. MetaNetX MNXR101176.
- CDP-1,2-didodecanoylglycerol + L-Serine => CMP + H+ + Phosphatidylserine (didodecanoyl, n-C12:0) in the cytosol. Phosphatidylserine syntase (n-C12:0) (EC 2.7.8.8), encoded by pssA [EC55989_2875]. MetaNetX MNXR103266.
- H+ + Phosphatidylserine (didodecanoyl, n-C12:0) => CO2 + Phosphatidylethanolamine (didodecanoyl, n-C12:0) in the cytosol. Phosphatidylserine decarboxylase (n-C12:0) (EC 4.1.1.65), encoded by psd [EC55989_4717]. MetaNetX MNXR103229.
- Dodecanoly-phosphate (n-C12:0) + H2O => Dodecanoate (n-C12:0) + 2 H+ + Phosphate in the cytosol. Acylphosphatase (C12:0), encoded by yccX [EC55989_1017]. MetaNetX MNXR95876.
- 2-Acyl-sn-glycero-3-phosphoethanolamine (n-C12:0) + ATP + Dodecanoate (n-C12:0) => AMP + Phosphatidylethanolamine (didodecanoyl, n-C12:0) + Diphosphate in the cytosol. 2-acyl-glycerophospho-ethanolamine acyltransferase (n-C12:0), encoded by aas [EC55989_3112]. MetaNetX MNXR94757.
- 2-Acyl-sn-glycero-3-phosphoglycerol (n-C12:0) + ATP + Dodecanoate (n-C12:0) => AMP + Phosphatidylglycerol (didodecanoyl, n-C12:0) + Diphosphate in the cytosol. 2-acyl-glycerophospho-glycerol acyltransferase (n-C12:0), encoded by aas [EC55989_3112]. MetaNetX MNXR94771.
- H+ + Myristoyl-ACP (n-C14:0ACP) + Phosphate => Acyl carrier protein + Tetradecanoyl-phosphate (n-C14:0) in the cytosol. Acyl-(acyl carrier protein):phosphate acyltransferase (C14:0), encoded by acpP [EC55989_1206] and plsX [EC55989_1202]. MetaNetX MNXR95396.
- H2O + Tetradecanoyl-phosphate (n-C14:0) => 2 H+ + Phosphate + Tetradecanoate (n-C14:0) in the cytosol. Acylphosphatase (C14:0), encoded by yccX [EC55989_1017]. MetaNetX MNXR95877.
- 2-Acyl-sn-glycero-3-phosphoethanolamine (n-C14:0) + ATP + Tetradecanoate (n-C14:0) => AMP + Phosphatidylethanolamine (ditetradecanoyl, n-C14:0) + Diphosphate in the cytosol. 2-acyl-glycerophospho-ethanolamine acyltransferase (n-C14:0), encoded by aas [EC55989_3112]. MetaNetX MNXR94758.
- 2-Acyl-sn-glycero-3-phosphoglycerol (n-C14:0) + ATP + Tetradecanoate (n-C14:0) => AMP + Phosphatidylglycerol (ditetradecanoyl, n-C14:0) + Diphosphate in the cytosol. 2-acyl-glycerophospho-glycerol acyltransferase (n-C14:0), encoded by aas [EC55989_3112]. MetaNetX MNXR94772.
- H+ + Phosphate + Cis-tetradec-7-enoyl-[acyl-carrier protein] (n-C14:1) => Acyl carrier protein + Tetradecanoyl-phosphate (n-C14:1) in the cytosol. Acyl-(acyl carrier protein):phosphate acyltransferase (C14:1), encoded by acpP [EC55989_1206] and plsX [EC55989_1202]. MetaNetX MNXR95397.
- H2O + Tetradecanoyl-phosphate (n-C14:1) => 2 H+ + Phosphate + Tetradecenoate (n-C14:1) in the cytosol. Acylphosphatase (C14:1), encoded by yccX [EC55989_1017]. MetaNetX MNXR95878.
- 2-Acyl-sn-glycero-3-phosphoethanolamine (n-C14:1) + ATP + Tetradecenoate (n-C14:1) => AMP + Phosphatidylethanolamine (ditetradec-7-enoyl, n-C14:1) + Diphosphate in the cytosol. 2-acyl-glycerophospho-ethanolamine acyltransferase (n-C14:1), encoded by aas [EC55989_3112]. MetaNetX MNXR94759.
- 2-Acyl-sn-glycero-3-phosphoglycerol (n-C14:1) + ATP + Tetradecenoate (n-C14:1) => AMP + Phosphatidylglycerol (ditetradec-7-enoyl, n-C14:1) + Diphosphate in the cytosol. 2-acyl-glycerophospho-glycerol acyltransferase (n-C14:1), encoded by aas [EC55989_3112]. MetaNetX MNXR94773.
- H+ + Palmitoyl-ACP (n-C16:0ACP) + Phosphate => Acyl carrier protein + Hexadecanoyl-phosphate (n-C16:0) in the cytosol. Acyl-(acyl carrier protein):phosphate acyltransferase (C16:0), encoded by acpP [EC55989_1206] and plsX [EC55989_1202]. MetaNetX MNXR95398.
- H2O + Hexadecanoyl-phosphate (n-C16:0) => 2 H+ + Hexadecanoate (n-C16:0) + Phosphate in the cytosol. Acylphosphatase (C16:0), encoded by yccX [EC55989_1017]. MetaNetX MNXR95879.
- 2-Acyl-sn-glycero-3-phosphoethanolamine (n-C16:0) + ATP + Hexadecanoate (n-C16:0) => AMP + Phosphatidylethanolamine (dihexadecanoyl, n-C16:0) + Diphosphate in the cytosol. 2-acyl-glycerophospho-ethanolamine acyltransferase (n-C16:0) (EC 2.3.1.40), encoded by aas [EC55989_3112]. MetaNetX MNXR94760.
- 2-Acyl-sn-glycero-3-phosphoglycerol (n-C16:0) + ATP + Hexadecanoate (n-C16:0) => AMP + Phosphatidylglycerol (dihexadecanoyl, n-C16:0) + Diphosphate in the cytosol. 2-acyl-glycerophospho-glycerol acyltransferase (n-C16:0), encoded by aas [EC55989_3112]. MetaNetX MNXR94774.
- H+ + Cis-hexadec-9-enoyl-[acyl-carrier protein] (n-C16:1) + Phosphate => Acyl carrier protein + Hexadecanoyl-phosphate (n-C16:1) in the cytosol. Acyl-(acyl carrier protein):phosphate acyltransferase (C16:1), encoded by acpP [EC55989_1206] and plsX [EC55989_1202]. MetaNetX MNXR95399.
- H2O + Hexadecanoyl-phosphate (n-C16:1) => 2 H+ + Hexadecenoate (n-C16:1) + Phosphate in the cytosol. Acylphosphatase (C16:1), encoded by yccX [EC55989_1017]. MetaNetX MNXR95880.
- 2-Acyl-sn-glycero-3-phosphoethanolamine (n-C16:1) + ATP + Hexadecenoate (n-C16:1) => AMP + Phosphatidylethanolamine (dihexadec-9enoyl, n-C16:1) + Diphosphate in the cytosol. 2-acyl-glycerophospho-ethanolamine acyltransferase (n-C16:1), encoded by aas [EC55989_3112]. MetaNetX MNXR94761.
- 2-Acyl-sn-glycero-3-phosphoglycerol (n-C16:1) + ATP + Hexadecenoate (n-C16:1) => AMP + Phosphatidylglycerol (dihexadec-9-enoyl, n-C16:1) + Diphosphate in the cytosol. 2-acyl-glycerophospho-glycerol acyltransferase (n-C16:1), encoded by aas [EC55989_3112]. MetaNetX MNXR94775.
- H+ + Octadecanoyl-ACP (n-C18:0ACP) + Phosphate => Acyl carrier protein + Octadecanoyl-phosphate (n-C18:0) in the cytosol. Acyl-(acyl carrier protein):phosphate acyltransferase (C18:0), encoded by acpP [EC55989_1206] and plsX [EC55989_1202]. MetaNetX MNXR95400.
- H2O + Octadecanoyl-phosphate (n-C18:0) => 2 H+ + Octadecanoate (n-C18:0) + Phosphate in the cytosol. Acylphosphatase (C18:0), encoded by yccX [EC55989_1017]. MetaNetX MNXR95881.
- 2-Acyl-sn-glycero-3-phosphoethanolamine (n-C18:0) + ATP + Octadecanoate (n-C18:0) => AMP + Phosphatidylethanolamine (dioctadecanoyl, n-C18:0) + Diphosphate in the cytosol. 2-acyl-glycerophospho-ethanolamine acyltransferase (n-C18:0) (EC 2.3.1.40), encoded by aas [EC55989_3112]. MetaNetX MNXR94762.
- 2-Acyl-sn-glycero-3-phosphoglycerol (n-C18:0) + ATP + Octadecanoate (n-C18:0) => AMP + Phosphatidylglycerol (dioctadecanoyl, n-C18:0) + Diphosphate in the cytosol. 2-acyl-glycerophospho-glycerol acyltransferase (n-C18:0), encoded by aas [EC55989_3112]. MetaNetX MNXR94776.
- H+ + Cis-octadec-11-enoyl-[acyl-carrier protein] (n-C18:1) + Phosphate => Acyl carrier protein + Octadecanoyl-phosphate (n-C18:1) in the cytosol. Acyl-(acyl carrier protein):phosphate acyltransferase (C18:1), encoded by acpP [EC55989_1206] and plsX [EC55989_1202]. MetaNetX MNXR95401.
- H2O + Octadecanoyl-phosphate (n-C18:1) => 2 H+ + Octadecenoate (n-C18:1) + Phosphate in the cytosol. Acylphosphatase (C18:1), encoded by yccX [EC55989_1017]. MetaNetX MNXR95882.
- 2-Acyl-sn-glycero-3-phosphoethanolamine (n-C18:1) + ATP + Octadecenoate (n-C18:1) => AMP + Phosphatidylethanolamine (dioctadec-11-enoyl, n-C18:1) + Diphosphate in the cytosol. 2-acyl-glycerophospho-ethanolamine acyltransferase (n-C18:1), encoded by aas [EC55989_3112]. MetaNetX MNXR94763.